Ligand: UDP N-acetyl-glucosamine
Type: metabolite

Targets:
- P2Y14 receptor [P2ry14] (agonist, full agonist; pEC50 7.0; mouse; PMID 11735218)
- P2Y14 receptor [P2ry14] (agonist, full agonist; pEC50 6.8; rat; PMID 11735218)
- P2Y14 receptor [P2RY14] (agonist, full agonist; pEC50 6.0; human; PMID 19339661)